Mir191 (MGI:MGI:2676855)
Organism: Mus musculus
Type: Gene Ontology causal activity model

Annotated activities:
- Mir191 acts causally upstream of or within cellular response to amino acid stimulus (occurs in liver) [direct assay: PMID 20548288]
- Mir191 acts causally upstream of or within ossification [direct assay: PMID 25751060]
- Mir191 acts causally upstream of or within long-term synaptic potentiation [expression pattern: PMID 25858512]
- Mir191 acts causally upstream of or within cellular response to leukemia inhibitory factor [expression pattern: PMID 20439489]